MNXR116631: RXN-10992.c

Reaction: dihydroxyphenyl-5-methyloxazoline-norspermidine-2,3-dihydroxybenzoate + 2 H(+) + a VibF non-ribosomal peptide synthetase = norspermidine-2,3-dihydroxybenzoate + a dihydroxyphenyl-5-methyloxazoline-[VibF]
Mass and charge balanced.
Compounds:
- dihydroxyphenyl-5-methyloxazoline-norspermidine-2,3-dihydroxybenzoate (MNXM11390; metacycM:CPD-11952), C24H30N4O7, charge 0, SMILES C[C@H]1OC(C2=CC=C(O)C(O)=C2)=NC1C(=O)NCCCNCCCNC(=O)C1=C(O)C(O)=CC=C1
- H(+) (MNXM1; mnx:PROTON), H, charge 1, SMILES [H+]
- a VibF non-ribosomal peptide synthetase (MNXM9233; metacycM:VibF), C14H25N3O8PS*2, charge -1, SMILES [*]N[C@@H](COP(=O)([O-])OCC(C)(C)[C@@H](O)C(=O)NCCC(=O)NCCS)C([*])=O
- norspermidine-2,3-dihydroxybenzoate (MNXM12484; metacycM:CPD-11950), C13H23N3O3, charge 2, SMILES [NH3+]CCC[NH2+]CCCNC(=O)C1=C(O)C(O)=CC=C1
- a dihydroxyphenyl-5-methyloxazoline-[VibF] (MNXM8547; metacycM:CPD-11949), C25H34N4O12PS*2, charge -1, SMILES [*]N[C@@H](COP(=O)([O-])OCC(C)(C)[C@@H](O)C(=O)NCCC(=O)NCCSC(=O)C1N=C(C2=C(O)C(O)=CC=C2)OC1C)C([*])=O

The same reaction in each source database:
- MetaCyc RXN-10992: a dihydroxyphenyl-5-methyloxazoline-[VibF] + norspermidine-2,3-dihydroxybenzoate => dihydroxyphenyl-5-methyloxazoline-norspermidine-2,3-dihydroxybenzoate + a VibF non-ribosomal peptide synthetase + 2 H+
- ModelSEED rxn21291 (RXN-10992.c): dihydroxyphenyl-5-methyloxazoline-VibF + DHB-NSPD = H+ + DHP-mOx-NS-DHB + VibF
